Sugar Derivative Biosynthesis

ModelSEED biochemistry holds 80 reactions in this class.

Broader classes: Secondary Metabolite Biosynthesis

Narrower classes: Cyclitol Biosynthesis; Kanosamine Biosynthesis; Phytate Biosynthesis; Pinitol Biosynthesis; Sorbitol Biosynthesis; Sugar Alcohol Biosynthesis

Pathways whose reactions all fall in this class (30):
- 1D-myo-inositol hexakisphosphate biosynthesis I (from Ins(1,4,5)P3) (5 reactions)
- 1D-myo-inositol hexakisphosphate biosynthesis II (mammalian) (5 reactions)
- 1D-myo-inositol hexakisphosphate biosynthesis III (Spirodela polyrrhiza) (8 reactions)
- 1D-myo-inositol hexakisphosphate biosynthesis IV (Dictyostelium) (8 reactions)
- 1D-myo-inositol hexakisphosphate biosynthesis V (from Ins(1,3,4)P3) (5 reactions)
- 3-phosphoinositide biosynthesis (9 reactions)
- A series fagopyritols biosynthesis (4 reactions)
- B series fagopyritols biosynthesis (4 reactions)
- D-gluconate degradation (1 reactions)
- D-mannose degradation (1 reactions)
- D-myo-inositol (1,3,4)-trisphosphate biosynthesis (3 reactions)
- D-myo-inositol (1,4,5)-trisphosphate biosynthesis (6 reactions)
- D-myo-inositol (1,4,5)-trisphosphate degradation (3 reactions)
- D-myo-inositol (1,4,5,6)-tetrakisphosphate biosynthesis (4 reactions)
- D-myo-inositol (3,4,5,6)-tetrakisphosphate biosynthesis (4 reactions)
- D-myo-inositol-5-phosphate metabolism (4 reactions)
- D-sorbitol biosynthesis I (3 reactions)
- galactosylcyclitol biosynthesis (4 reactions)
- inositol diphosphates biosynthesis (9 reactions)
- kanosamine biosynthesis I (5 reactions)
- kanosamine biosynthesis II (3 reactions)
- mannitol biosynthesis (1 reactions)
- myo-inositol biosynthesis (3 reactions)
- phosphatidylinositol biosynthesis II (eukaryotes) (2 reactions)
- pinitol biosynthesis I (3 reactions)
- pinitol biosynthesis II (4 reactions)
- sorbitol biosynthesis II (3 reactions)
- superpathway of 1D-myo-inositol hexakisphosphate biosynthesis (plants) (8 reactions)
- superpathway of D-myo-inositol (1,4,5)-trisphosphate metabolism (6 reactions)
- superpathway of inositol phosphate compounds (31 reactions)